A drug

## Properties
Formula: C4H7O3. Na
Exact mass: 126.0293
Mol weight: 126.09

## Efficacy
Anesthetic (adjunct)

## Diseases
Narcolepsy

## Class
Neuropsychiatric agent
DG02030  Anesthetics
DG02027  General anesthetics

The drug described above: Sodium oxybate (USAN)
KEGG drug D05866
Also called: Sodium gammahydroxybutyrate; Xyrem (TN)

## Classification
Anatomical Therapeutic Chemical (ATC) classification > N NERVOUS SYSTEM > N01 ANESTHETICS > N01A ANESTHETICS, GENERAL > N01AX Other general anesthetics > N01AX11 Sodium oxybate
Anatomical Therapeutic Chemical (ATC) classification > N NERVOUS SYSTEM > N07 OTHER NERVOUS SYSTEM DRUGS > N07X OTHER NERVOUS SYSTEM DRUGS > N07XX Other nervous system drugs > N07XX04 Sodium oxybate
USP drug classification > Sleep Disorder Agents > Wakefulness Promoting Agents > Sodium Oxybate
Drug groups > Neuropsychiatric agent > DG02030  Anesthetics > DG02027  General anesthetics > DG00798  Hydroxybutyric acid
New drug approvals in the USA [br08319.html] > New molecular entities and new therapeutic biological products
New drug approvals in Europe [br08329.html] > European public assessment reports (EPAR) authorised medicine
New drug approvals in the USA, Europe and Japan [br08328.html] > Approval dates by FDA, EMA and PMDA
Pharmacogenomic biomarkers [br08341.html] > Polymorphisms and mutations affecting drug response

## Comment
ATC code: N01AX11 N07XX04
Chemical structure group: DG00798
Product (DG00798): D05866<US>

## Cross-references
CAS: 502-85-2
PubChem: 47207527
LigandBox: D05866
J-GLOBAL: J6.207C
